Aminoquinolines
Rattus norvegicus, Comparative Toxicogenomics Database, MeSH D000634

Interactions in context:
- Aminoquinolines inhibits the reaction [Tetrachlorodibenzodioxin results in increased activity of CYP1A1 protein] (PMID 18493746)
- Aminoquinolines inhibits the reaction [Tetrachlorodibenzodioxin results in increased activity of CYP1A2 protein] (PMID 18493746)
